sulfite oxidation I

Organisms with evidence: Acidianus ambivalens, Acidithiobacillus ferrooxidans, Beggiatoa, Paracoccus denitrificans, Paracoccus versutus, Starkeya novella, Sulfitobacter, Sulfitobacter pontiacus, Sulfobacillus thermosulfidooxidans, Thiobacillus thioparus
Source: MetaCyc

Identifier: PWY-5276
Pathway class: Chemoautotrophic Energy Metabolism; Sulfite Oxidation
Expected taxonomic range: Bacillota; Pseudomonadota; Thermoprotei
References: PMID 16084835, 24030319, 10940005, 11425697, 10788424, 11557133, 15863498, 10319472, 11513876, 14651972

Summary:
General Background

Sulfite plays a key role in oxidative sulfur metabolism. It is derived from multiple sources: First, sulfite is the main intermediate in the oxidation of sulfur compounds to sulfate [PMID 11557133]. In purple sulfur bacteria such as Allochromatium vinosum, the oxidation of hydrogen sulfide and thiosulfate results in formation of intracellular sulfur globules, which are oxidized to sulfite by the Dsr system (see superpathway of sulfide oxidation (phototrophic sulfur bacteria)).

A second source for sulfite is the desulfonation of organic compounds by enzymes like EC 2.3.3.15, sulfoacetaldehyde acetyltransferase (Xsc) (see sulfoacetaldehyde degradation I).

A third source of sulfite is extracellular sulfite retrieved from the environment. Free sulfite in the periplasm (which most likely exists as bisulfite) is bound to the SoxYZ protein complex in the form of [a SoxY protein]-L-cysteine-S-sulfinate. The binding acts to shield components of the periplasm from chemical reactions with sulfite, and may also be required for delivering the sulfite to a transporter that exports it into the cytoplasm for oxidation [PMID 24030319]. Some microorganisms (such as Sulfitobacter species) can use sulfite as their sole electron source [PMID 10319472].

Enzymes that catalyze the direct oxidation of sulfite to sulfate are molybdenum hydroxylases, and belong to the sulfite oxidase family, which includes both sulfite-oxidizing enzymes and plant assimilatory nitrate reductases (such as the sulfite oxidase of Arabidopsis thaliana col). The best characterized members of this family are sulfite oxidases from avian and mammalian sources. However, these enzymes differ from the bacterial enzymes in that they can use oxygen as an electron acceptor (see EC 1.8.3.1, sulfite oxidase).

Some sulfite oxidizing enzyme are located in the periplasm. The best characterized enzyme from this group is sulfite dehydrogenase (SOR) from Starkeya novella, which contains a molybdopyranopterin cofactor (this pathway). Another well-characterized periplasmic enzyme is the Sox enzyme system (such as that from Paracoccus pantotrophus). It has been shown that this system can oxidize sulfite independently from the presence of the SoxCD component (a molybdohemoprotein), but it is not clear whether the Sox system functions in vivo as sulfite-oxidizing enzymes [PMID 10940005, 11425697]).

Other enzyme systems that oxidize sulfite are located in the cytoplasm. Two general mechanisms for sulfite oxidation in the cytoplasm have been described: a direct oxidation by a membrane-bound iron-sulfur molybdoprotein ( EC 1.8.2.1, sulfite dehydrogenase, as described in sulfite oxidation V (SoeABC)), and an indirect, AMP-dependent oxidation via the intermediate adenosine 5'-phosphosulfate (APS) (see sulfite oxidation II and sulfite oxidation III) [PMID 11557133]. The direct oxidation route is much more prevalent, but the two mechanisms are present simultaneously in many organisms, including β and γ proteobacteria ( Thiobacillus thioparus, Allochromatium vinosum, Thiobacillus denitrificans, Beggiatoa), green sulfur bacteria ( Chlorobium), Gram-positive bacteria ( Sulfobacillus thermosulfidooxidans) and even archaea ( Acidianus ambivalens) [PMID 11557133].

While many organisms possess only the direct mechanism, the only examples for organisms that possess only the non-direct mechanism are found in the bacterial endosymbionts of invertebrates [Nelson95].

About This Pathway

The SorAB protein from the α-proteobacterium Starkeya novella is the best characterized periplasmic sulfite:acceptor oxidoreductase. It is a heterodimer, with a large subunit that binds a molybdopyranopterin cofactor and a smaller monoheme cytochrome c subunit [PMID 10788424].

During catalysis electrons are transferred to the single heme c552 located on the smaller subunit, and passed to a cytochrome c550 which is believed to be the enzyme's natural electron acceptor [Yamanaka81]. The enzyme exhibits a Ping Pong mechanism (similarly to eukaryotic SORs), and is non-competitively inhibited by sulfate. A structure revealed that the short distance between the two redox centers in the protein complex allows for rapid electron transfer via tunnelling. A potential site of electron transfer to an external acceptor cytochrome c was identified on the SorB subunit [PMID 15863498].

Reactions in order:
1. sulfite + 2 oxidized c-type cytochrome + H2O => sulfate + 2 reduced c-type cytochrome + 2 H+ (EC 1.8.2.1; SULFITE-DEHYDROGENASE-RXN)
   enzyme: sulfite dehydrogenase, gene not recorded
   enzyme: sulfite dehydrogenase, gene not recorded (protein sulfite dehydrogenase α subunit + sulfite dehydrogenase β subunit + sulfite dehydrogenase γ subunit); inhibited by Hg2+, arsenite, iodoacetate, N-ethylmaleimide
   enzyme: sulfite dehydrogenase, gene not recorded; cofactors: heme b, heme c, Mo2+; inhibited by phosphate (noncompetitive), sulfate (noncompetitive), chloride (noncompetitive)
   enzyme: sulfite dehydrogenase [Starkeya novella], encoded by sorA (Q9LA16) + sorB (Q9LA15); cofactors: heme b, heme d, Mo2+; inhibited by sulfate (noncompetitive)

Genes (2): sorA, sorB
